Regulog: FMN - Clostridia-3
Species: Clostridia-3
Database: RegPrecise 3
Biological process: Riboflavin biosynthesis
Effector: Flavin mononucleotide
Regulator family: RF00050
Regulator type: RNA regulatory element
Genomes: Dorea formicigenerans ATCC 27755 (5 genes); Dorea longicatena DSM 13814 (5 genes); Clostridium scindens ATCC 35704 (2 genes); Ruminococcus gnavus ATCC 29149 (1 genes); Clostridium bolteae ATCC BAA-613 (5 genes); Ruminococcus lactaris ATCC 29176 (1 genes); Bryantella formatexigens DSM 14469 (1 genes); Bacteroides pectinophilus ATCC 43243 (1 genes); Clostridium nexile DSM 1787 (1 genes); Eubacterium rectale ATCC 33656 (5 genes); Eubacterium eligens ATCC 27750 (4 genes); Roseburia intestinalis L1-82 (2 genes); Blautia hansenii DSM 20583 (5 genes); Clostridiales bacterium 1_7_47_FAA (5 genes)

Regulated gene orthologs, most conserved first:
- ribU (Substrate-specific component RibU of riboflavin ECF transporter): 13 of 14 genomes (DORFOR_03135, DORLON_02252, CLOSCI_02942, RUMGNA_02978, CLOBOL_02256, RUMLAC_02357, BRYFOR_03730, BACPEC_00730, CLONEX_02849, EUBREC_0834, ROSINTL182_01713, BLAHAN_01242, Cbac1_010100023592)
- ribD (Diaminohydroxyphosphoribosylaminopyrimidine deaminase (EC 3.5.4.26) / 5-amino-6-(5-phosphoribosylamino)uracil reductase (EC 1.1.1.193)): 8 of 14 genomes (DORFOR_00288, DORLON_02764, CLOBOL_02805, EUBREC_3132, EUBELI_20114, ROSINTL182_02839, BLAHAN_02906, Cbac1_010100006733)
- ribE (Riboflavin synthase alpha chain (EC 2.5.1.9)): 7 of 14 genomes (DORFOR_00289, DORLON_02763, CLOBOL_02806, EUBREC_3131, EUBELI_20113, BLAHAN_02905, Cbac1_010100006738)
- ribBA (3,4-dihydroxy-2-butanone 4-phosphate synthase / GTP cyclohydrolase II (EC 3.5.4.25)): 7 of 14 genomes (DORFOR_00290, DORLON_02762, CLOBOL_02807, EUBREC_3130, EUBELI_20112, BLAHAN_02904, Cbac1_010100006743)
- ribH (6,7-dimethyl-8-ribityllumazine synthase (EC 2.5.1.9)): 7 of 14 genomes (DORFOR_00291, DORLON_02761, CLOBOL_02808, EUBREC_3129, EUBELI_20111, BLAHAN_02903, Cbac1_010100006748)
